Caption: Apoptotic pathways, intrinsic and extrinsic. The extrinsic pathway is triggered through the death ligand. While the intrinsic pathway is triggered by cell stress or DNA damage. Both pathways lead to a final common pathway which activate caspases that cleave regulatory molecules, lead up to the death of the cell
Paper: Histone Deacetylase Inhibitors, Intrinsic and Extrinsic Apoptotic Pathways, and Epigenetic Alterations of Histone Deacetylases (HDACs) in Hepatocellular Carcinoma. Masumeh Sanaei, et al. Iran J Pharm Res. 2021 Summer;20(3):324-336. PMC8653641, F5
Pathway figure: Histone Deacetylase Inhibitors, Intrinsic and Extrinsic Apoptotic Pathways, and Epigenetic Alterations of Histone Deacetylases (HDACs) in Hepatocellular Carcinoma
